Causal activity model. Organism: Saccharomyces cerevisiae S288C.

1. nuclear export signal receptor activity, enabled by KAP122 [PMID 31023724]
   occurs in: nucleus [PMID 10684247]
   part of: nuclear export [PMID 31023724]

Gene products: KAP122

Model: KAP122/PDR6 is a bidirectional nuclear transport receptor